Reaction: H2O + Dabcyl-FKKKGGGDVKE-Edans <-> GDVKE-Edans + Dabcyl-FKKKGG (SABIO-RK)

Porcine epidemic diarrhea virus: enzyme, V5W8W2. Source: Porcine epidemic diarrhea virus papain-like protease 2 can be noncompetitively inhibited by 6-thioguanine (PMID 30138642).
  - H2O + Dabcyl-FKKKGGGDVKE-Edans => Dabcyl-FKKKGG + GDVKE-Edans; rate law Michaelis-Menten; recombinant; pH 6.5, 30 °C; Km(Dabcyl-FKKKGGGDVKE-Edans) 6.16e-05 ± 1.97e-05 M, concentration(Dabcyl-FKKKGGGDVKE-Edans) 5e-06 to 5e-05 M, kcat 0.004983 ± 0.001017 s^-1, kcat/Km(Dabcyl-FKKKGGGDVKE-Edans) 81.67 M^-1 s^-1, concentration(unknown compound) 3.85e-06 M
  - H2O + Dabcyl-FKKKGGGDVKE-Edans => GDVKE-Edans + Dabcyl-FKKKGG
Also curated for: Porcine epidemic diarrhea virus EC 3.4.22.n14 (PMID 30138642).